MNXR142885: L-3-Cyanoalanine exchange

Reaction: 3-cyano-L-alanine [side 1] = 3-cyano-L-alanine [side 2]
Mass and charge balanced. Transport between compartments.

The same reaction in each source database:
- BiGG EX_HC00955_e (L-3-Cyanoalanine exchange): L-3-Cyanoalanine [model boundary] = L-3-Cyanoalanine [extracellular]
- ModelSEED rxn31937 (TR_met555_c_m): L-3-Cyanoalanine [inside] = L-3-Cyanoalanine [outside]
